Reaction: 4-sulfanylbutanoate:NAD+ oxidoreductase
KEGG reaction R11876

Equation:
2 4-Sulfanylbutanoate + NAD+ <=> 4,4'-Disulfanediyldibutanoate + NADH + H+

Compounds:
- NAD+ (C00003, C21H28N7O14P2)
- NADH (C00004, C21H29N7O14P2)
- H+ (C00080, H)
- 4-Sulfanylbutanoate (C21736)
- 4,4'-Disulfanediyldibutanoate (C21737)

Substrate-product pairs:
- 4-Sulfanylbutanoate / 4,4'-Disulfanediyldibutanoate (RC00011)

Enzymes:
- 4,4'-dithiodibutanoate disulfide reductase (EC 1.8.1.20)

Cross-references:
- RHEA: 54807
